L-lysine biosynthesis via DAP pathway in Vibrio campbellii (strain ATCC BAA-1116)

Class: Amino-acid biosynthesis

Sub-pathway: (S)-tetrahydrodipicolinate from L-aspartate
Step 4 of 4: 4-hydroxy-tetrahydrodipicolinate reductase, gene dapB (VIBHAR_00911), UniProt A7MXR0, EC 1.17.1.8
  (S)-2,3,4,5-tetrahydrodipicolinate + NAD(+) + H2O = (2S,4S)-4-hydroxy-2,3,4,5-tetrahydrodipicolinate + NADH + H(+) [RHEA:35323]
  (S)-2,3,4,5-tetrahydrodipicolinate + NADP(+) + H2O = (2S,4S)-4-hydroxy-2,3,4,5-tetrahydrodipicolinate + NADPH + H(+) [RHEA:35331]
  Location: Cytoplasm
  Evidence for the pathway: by sequence model

Sub-pathway: LL-2,6-diaminopimelate from (S)-tetrahydrodipicolinate (succinylase route)
Step 3 of 3: Succinyl-diaminopimelate desuccinylase, gene dapE (VIBHAR_03183), UniProt A7MY37, EC 3.5.1.18
  N-succinyl-(2S,6S)-2,6-diaminopimelate + H2O = (2S,6S)-2,6-diaminopimelate + succinate [RHEA:22608]
  Cofactors: Zn(2+), Co(2+)
  Evidence for the pathway: by sequence model

Sub-pathway: DL-2,6-diaminopimelate from LL-2,6-diaminopimelate
Step 1 of 1: Diaminopimelate epimerase, gene dapF (VIBHAR_00309), UniProt A7N0W0, EC 5.1.1.7
  (2S,6S)-2,6-diaminopimelate = meso-2,6-diaminopimelate [RHEA:15393]
  Location: Cytoplasm
  Function: Catalyzes the stereoinversion of LL-2,6-diaminopimelate (L,L-DAP) to meso-diaminopimelate (meso-DAP), a precursor of L-lysine and an essential component of the bacterial peptidoglycan.
  Evidence for the pathway: by sequence model
